Regulon: CueR regulon
Organism: Methylotenera mobilis JLW8
Source: RegPrecise 3
Regulator type: Transcription factor
Regulation mode: activator (repressor)
Size: 4 genes in 3 operons
Method: comparative genomics reconstruction; positions are relative to the first gene's start codon
Biological process: Copper resistance
Effector: Copper ion, (Cu+)
Regulator family: MerR
Regulator locus tag: Mmol_1488
Regulog: CueR - Various betaproteobacteria

Regulated operons:
Operon cueR
  Sites: AGCTTCCAACAATTGTAAGGT at -156 (score 5.6); ACCTTACAATAGTGGAAAGCA at -107 (score 4.8)
  cueR (Mmol_1488): Copper-responsive transcriptional regulator, MerR family
Operon copZ
  Sites: TGCTTTCCACTATTGTAAGGT at -115 (score 4.8); ACCTTACAATTGTTGGAAGCT at -66 (score 5.6)
  copZ (Mmol_1489): Copper chaperone
Operon cusC-copA
  Site: ACCTTACAATTGTTGGAAGCT at -290 (score 5.6)
  cusC (Mmol_1490): Heavy metal efflux RND outer membrane protein, CzcC family
  copA (Mmol_1491): Copper-translocating P-type ATPase (EC 3.6.3.4)
